A mathematical model (Homo sapiens; Severe acute respiratory syndrome coronavirus 2)

Compartments: China (size 1) NCIT:C25632, NCIT:C16428

Species
- Susceptible: initial 9.01e+06; NCIT:C171133
- Unquarantined_Infected: initial 258; NCIT:C171133. Wuhan - initial values Stage I - 258 Stage II - 15270 Stage III - 4000 Hubei - initial values Stage I - 270 Stage II - 5700 China - initial values Stage I - 291 (Set model initial time to -30. Keep it at 0 for everything else) Stage II - 2800
- Quarantined_Infected: initial 0; NCIT:C171133; NCIT:C25549. Wuhan - initial values Stage I - 0 Stage II - 0 Stage III - 5000 Hubei - initial values Stage I - 0 Stage II - 1500 China - initial values Stage I - 0 (Set model initial time to -30 for Stage I alone. Keep it at 0 for everything else) Stage II - 2000
- Confirmed_Infected: initial 0; NCIT:C72159; NCIT:C25297; NCIT:C171133. Wuhan - initial values Stage I - 258 Stage II - 2000 Stage III - 36000 Hubei - initial values Stage I - 0 Stage II - 1600 China - initial values Stage I - 0 (Set model initial time to -30. Keep it at 0 for everything else) Stage II - 4000
- Cumulative_Infected: initial 258; fixed; NCIT:C171133

Reactions
1. Susceptible_to_Unquarantined: Susceptible => Unquarantined_Infected
   rate = China * Rate_Law_for_R1(alpha, Susceptible, Unquarantined_Infected, Total_Pop)
   NCIT:C171133, NCIT:C128320
2. Unquarantined_to_Quarantined: Unquarantined_Infected => Quarantined_Infected
   rate = China * gamma_1 * Unquarantined_Infected
   NCIT:C171133, NCIT:C25458
3. Quarantined_to_Confirmed: Quarantined_Infected => Confirmed_Infected
   rate = China * beta * Quarantined_Infected
   NCIT:C25458, NCIT:C171133

Rules and equations
- gamma_1 = ModelValue_3 * (ModelValue_0 * ModelValue_17 + ModelValue_1 * ModelValue_20 + ModelValue_2 * ModelValue_23) + ModelValue_4 * (ModelValue_0 * ModelValue_26 + ModelValue_1 * ModelValue_29) + ModelValue_5 * (ModelValue_0 * ModelValue_32 + ModelValue_1 * ModelValue_35)
- Total_Pop = ModelValue_3 * ModelValue_13 + ModelValue_4 * ModelValue_14 + ModelValue_5 * ModelValue_15
- R = ModelValue_3 * (ModelValue_0 * ModelValue_16 + ModelValue_1 * ModelValue_19 + ModelValue_2 * ModelValue_22) + ModelValue_4 * (ModelValue_0 * ModelValue_25 + ModelValue_1 * ModelValue_28) + ModelValue_5 * (ModelValue_0 * ModelValue_31 + ModelValue_1 * ModelValue_34)
- alpha = ModelValue_6 * ModelValue_7
- gamma_2 = ModelValue_3 * (ModelValue_0 * ModelValue_18 + ModelValue_1 * ModelValue_21 + ModelValue_2 * ModelValue_24) + ModelValue_4 * (ModelValue_0 * ModelValue_27 + ModelValue_1 * ModelValue_30) + ModelValue_5 * (ModelValue_0 * ModelValue_33 + ModelValue_1 * ModelValue_36)
- beta = ModelValue_8 + (1 - ModelValue_8) * ModelValue_9
- Cumulative_Infected = Confirmed_Infected + Quarantined_Infected + Unquarantined_Infected

Functions
- Rate_Law_for_R1(alpha, S, U, N) = alpha * S * U / N

Parameters
Trigger_Stage_I = 1 dimensionless; Trigger_Stage_II = 0 dimensionless; Trigger_Stage_III = 0 dimensionless; Trigger_Wuhan = 1 dimensionless; Trigger_Hubei = 0 dimensionless; Trigger_China = 0 dimensionless; sigma = 0; Total_Pop_Wuhan = 9.01e+06; Total_Pop_Hubei = 4.8e+07; Total_Pop_China = 1.335e+09; R_Stage_I_Wuhan = 4.7092; gamma_1_Stage_I_Wuhan = 0.063
gamma_2_Stage_I_Wuhan = 0.05; R_Stage_II_Wuhan = 0.7575; gamma_1_Stage_II_Wuhan = 0.3917; gamma_2_Stage_II_Wuhan = 0.0643; R_Stage_III_Wuhan = 0.4797; gamma_1_Stage_III_Wuhan = 0.6185; gamma_2_Stage_III_Wuhan = 0.322; R_Stage_I_Hubei = 5.934; gamma_1_Stage_I_Hubei = 0.05; gamma_2_Stage_I_Hubei = 0.05; R_Stage_II_Hubei = 0.6079; gamma_1_Stage_II_Hubei = 0.488
gamma_2_Stage_II_Hubei = 0.1914; R_Stage_I_China = 1.5283; gamma_1_Stage_I_China = 0.1941; gamma_2_Stage_I_China = 0.05; R_Stage_II_China = 0.5753; gamma_1_Stage_II_China = 0.5157; gamma_2_Stage_II_China = 0.2189; ModelValue_6 (Initial for R) = 4.7092; ModelValue_22 (Initial for R_Stage_III_Wuhan) = 0.4797; ModelValue_34 (Initial for R_Stage_II_China) = 0.5753; ModelValue_28 (Initial for R_Stage_II_Hubei) = 0.6079; ModelValue_19 (Initial for R_Stage_II_Wuhan) = 0.7575
ModelValue_31 (Initial for R_Stage_I_China) = 1.5283; ModelValue_25 (Initial for R_Stage_I_Hubei) = 5.934; ModelValue_16 (Initial for R_Stage_I_Wuhan) = 4.7092; ModelValue_15 (Initial for Total_Pop_China) = 1.335e+09; ModelValue_14 (Initial for Total_Pop_Hubei) = 4.8e+07; ModelValue_13 (Initial for Total_Pop_Wuhan) = 9.01e+06; ModelValue_5 (Initial for Trigger_China) = 0; ModelValue_4 (Initial for Trigger_Hubei) = 0; ModelValue_2 (Initial for Trigger_Stage_III) = 0; ModelValue_1 (Initial for Trigger_Stage_II) = 0; ModelValue_0 (Initial for Trigger_Stage_I) = 1; ModelValue_3 (Initial for Trigger_Wuhan) = 1
ModelValue_7 (Initial for gamma_1) = 0.063; ModelValue_23 (Initial for gamma_1_Stage_III_Wuhan) = 0.6185; ModelValue_35 (Initial for gamma_1_Stage_II_China) = 0.5157; ModelValue_29 (Initial for gamma_1_Stage_II_Hubei) = 0.488; ModelValue_20 (Initial for gamma_1_Stage_II_Wuhan) = 0.3917; ModelValue_32 (Initial for gamma_1_Stage_I_China) = 0.1941; ModelValue_26 (Initial for gamma_1_Stage_I_Hubei) = 0.05; ModelValue_17 (Initial for gamma_1_Stage_I_Wuhan) = 0.063; ModelValue_8 (Initial for gamma_2) = 0.05; ModelValue_24 (Initial for gamma_2_Stage_III_Wuhan) = 0.322; ModelValue_36 (Initial for gamma_2_Stage_II_China) = 0.2189; ModelValue_30 (Initial for gamma_2_Stage_II_Hubei) = 0.1914
ModelValue_21 (Initial for gamma_2_Stage_II_Wuhan) = 0.0643; ModelValue_33 (Initial for gamma_2_Stage_I_China) = 0.05; ModelValue_27 (Initial for gamma_2_Stage_I_Hubei) = 0.05; ModelValue_18 (Initial for gamma_2_Stage_I_Wuhan) = 0.05; ModelValue_9 (Initial for sigma) = 0

Initial assignments
- Susceptible = Total_Pop
- ModelValue_6 = R
- ModelValue_22 = R_Stage_III_Wuhan
- ModelValue_34 = R_Stage_II_China
- ModelValue_28 = R_Stage_II_Hubei
- ModelValue_19 = R_Stage_II_Wuhan
- ModelValue_31 = R_Stage_I_China
- ModelValue_25 = R_Stage_I_Hubei
- ModelValue_16 = R_Stage_I_Wuhan
- ModelValue_15 = Total_Pop_China
- ModelValue_14 = Total_Pop_Hubei
- ModelValue_13 = Total_Pop_Wuhan
- ModelValue_5 = Trigger_China
- ModelValue_4 = Trigger_Hubei
- ModelValue_2 = Trigger_Stage_III
- ModelValue_1 = Trigger_Stage_II
- ModelValue_0 = Trigger_Stage_I
- ModelValue_3 = Trigger_Wuhan
- ModelValue_7 = gamma_1
- ModelValue_23 = gamma_1_Stage_III_Wuhan
- ModelValue_35 = gamma_1_Stage_II_China
- ModelValue_29 = gamma_1_Stage_II_Hubei
- ModelValue_20 = gamma_1_Stage_II_Wuhan
- ModelValue_32 = gamma_1_Stage_I_China
- ModelValue_26 = gamma_1_Stage_I_Hubei
- ModelValue_17 = gamma_1_Stage_I_Wuhan
- ModelValue_8 = gamma_2
- ModelValue_24 = gamma_2_Stage_III_Wuhan
- ModelValue_36 = gamma_2_Stage_II_China
- ModelValue_30 = gamma_2_Stage_II_Hubei
- ModelValue_21 = gamma_2_Stage_II_Wuhan
- ModelValue_33 = gamma_2_Stage_I_China
- ModelValue_27 = gamma_2_Stage_I_Hubei
- ModelValue_18 = gamma_2_Stage_I_Wuhan
- ModelValue_9 = sigma

This is Zhao2020 - SUQC model of COVID-19 transmission dynamics in Wuhan, Hubei, and China (BioModels BIOMD0000000962).

Organism: Homo sapiens; Severe acute respiratory syndrome coronavirus 2
Publication: PMID 32219006
Annotated as: DOID:0080600

Background - The coronavirus disease 2019 (COVID-19) is rapidly spreading in China and more than 30 countries over last two months. COVID-19 has multiple characteristics distinct from other infectious diseases, including high infectivity during incubation, time delay between real dynamics and daily observed number of confirmed cases, and the intervention effects of implemented quarantine and control measures. Methods - We develop a Susceptible, Un-quanrantined infected, Quarantined infected, Confirmed infected (SUQC) model to characterize the dynamics of COVID-19 and explicitly parameterize the intervention effects of control measures, which is more suitable for analysis than other existing epidemic models. Results - The SUQC model is applied to the daily released data of the confirmed infections to analyze the outbreak of COVID-19 in Wuhan, Hubei (excluding Wuhan), China (excluding Hubei) and four first-tier cities of China. We found that, before January 30, 2020, all these regions except Beijing had a reproductive number R > 1, and after January 30, all regions had a reproductive number R lesser than 1, indicating that the quarantine and control measures are effective in preventing the spread of COVID-19. The confirmation rate of Wuhan estimated by our model is 0.0643, substantially lower than that of Hubei excluding Wuhan (0.1914), and that of China excluding Hubei (0.2189), but it jumps to 0.3229 after February 12 when clinical evidence was adopted in new diagnosis guidelines. The number of unquarantined infected cases in Wuhan on February 12, 2020 is estimated to be 3,509 and declines to 334 on February 21, 2020. After fitting the model with data as of February 21, 2020, we predict that the end time of COVID-19 in Wuhan and Hubei is around late March, around mid March for China excluding Hubei, and before early March 2020 for the four tier-one cities. A total of 80,511 individuals are estimated to be infected in China, among which 49,510 are from Wuhan, 17,679 from Hubei (excluding Wuhan), and the rest 13,322 from other regions of China (excluding Hubei). Note that the estimates are from a deterministic ODE model and should be interpreted with some uncertainty. Conclusions - We suggest that rigorous quarantine and control measures should be kept before early March in Beijing, Shanghai, Guangzhou and Shenzhen, and before late March in Hubei. The model can also be useful to predict the trend of epidemic and provide quantitative guide for other countries at high risk of outbreak, such as South Korea, Japan, Italy and Iran.